Ellagic Acid
Ovis aries, Comparative Toxicogenomics Database, MeSH D004610

Ellagic Acid results in decreased activity of protein:
- SORD (PMID 28153595)
